(Gal)1 (GlcNAc)4 (LFuc)1 (Man)3 (Neu5Ac)1
KEGG glycan G04071

Properties
  Mass: 1916.8
  Composition: (Gal)1 (GlcNAc)4 (LFuc)1 (Man)3 (Neu5Ac)1

Cross-references
  CCSD
  GlyTouCan: G54380FJ
  JCGGDB: JCGG-STR010679
